Complex: GINS complex
Organism: Saccharomyces cerevisiae S288C
Source: CYC2008 curated catalogue

Subunits:
- PSF1
- PSF2
- PSF3
- SLD5

Method: Two-hybrid,Affinity Capture-Western
References: PMID 12730134